GNB5-GPR158-RGS6 complex
Homo sapiens, CORUM

Functions: G protein-coupled receptor signaling pathway
Cell line: HEK293T/17 cells
Purification: anti tag coimmunoprecipitation
Reference: PMID 22689652

Subunits (3):
- GNB5 (G protein subunit beta 5): Guanine nucleotide-binding protein subunit beta-5
- GPR158 (G protein-coupled receptor 158): Metabotropic glycine receptor
- RGS6 (regulator of G protein signaling 6): Regulator of G-protein signaling 6
